GIP4 (SGD:S000000029)
Organism: Saccharomyces cerevisiae S288C
Type: Gene Ontology causal activity model

Annotated activities:
- GIP4 acts in chromosome segregation [mutant phenotype: PMID 16537909]
- GIP4 has protein phosphatase 1 binding [direct assay: PMID 16537909]
- GIP4 has protein phosphatase regulator activity [mutant phenotype: PMID 16537909]
Other statements:
- GIP4 (located in cytoplasm) [high throughput direct assay: PMID 14562095]